Folate biosynthesis in Corynebacterium striatum
Subsystem of iCstr1054FB23 (BioModels MODEL2304270001), a genome-scale metabolic model of Corynebacterium striatum. It holds 11 reactions and 13 genes.

- Chorismate + L-Glutamine → 4-amino-4-deoxychorismate + L-Glutamate in the default. 4-amino-4-deoxychorismate synthase (EC 2.6.1.85), encoded by I6I11_00670. Rhea 11672, 11673; KEGG R01716; MetaNetX MNXR95440.
- 4-amino-4-deoxychorismate → 4-Aminobenzoate + H+ + Pyruvate in the default. 4-aminobenzoate synthase (EC 4.1.3.38), encoded by I6I11_06665 or I6I11_03040. Rhea 16201, 16202; KEGG R05553; MetaNetX MNXR95436.
- 4-Aminobenzoate + 6-hydroxymethyl-dihydropterin pyrophosphate → Dihydropteroate + Diphosphate in the default. Dihydropteroate synthase (EC 2.5.1.15), encoded by I6I11_07010 or I6I11_01020. Rhea 19949, 19950; KEGG R03067; MetaNetX MNXR140085.
- ATP + Dihydropteroate + L-Glutamate → ADP + 7,8-Dihydrofolate + H+ + Phosphate in the default. Dihydrofolate synthase (EC 6.3.2.12, 6.3.2.17), encoded by I6I11_05845. Rhea 23584, 23585; KEGG R02237; MetaNetX MNXR140043.
- 7,8-Dihydrofolate + H+ + NADPH ⇌ NADP+ + 5,6,7,8-Tetrahydrofolate in the default. Dihydrofolate reductase (EC 1.5.1.3), no gene assigned. Rhea 15009, 15010; KEGG R00939; MetaNetX MNXR97401.
- 2-Amino-4-hydroxy-6-(erythro-1,2,3-trihydroxypropyl)dihydropteridine triphosphate + H2O → Dihydroneopterin monophosphate + H+ + Diphosphate in the default. Dihydroneopterin triphosphate pyrophosphatase (EC 3.6.1.67), encoded by I6I11_01165 or I6I11_02615 or I6I11_04985. Rhea 25302, 25303; KEGG R04638; MetaNetX MNXR97680.
- Dihydroneopterin monophosphate + H2O → Dihydroneopterin + Phosphate in the default. Dihydroneopterin monophosphate dephosphorylase (EC 3.6.1.-), encoded by I6I11_02615 or I6I11_08125. Rhea 25306, 25307; KEGG R04621; MetaNetX MNXR126238.
- Dihydroneopterin ⇌ 6-hydroxymethyl dihydropterin + Glycolaldehyde in the default. Dihydroneopterin aldolase reversible (EC 4.1.2.25), encoded by I6I11_07005. Rhea 10540, 10541; KEGG R03504; MetaNetX MNXR125603.
- 6-hydroxymethyl dihydropterin + ATP → 6-hydroxymethyl-dihydropterin pyrophosphate + AMP + H+ in the default. 6-hydroxymethyl-dihydropterin pyrophosphokinase (EC 2.7.6.3), encoded by I6I11_07000. Rhea 11412, 11413; KEGG R03503; MetaNetX MNXR100694.
- GTP + 3 H2O → 2,5-Diamino-6-(ribosylamino)-4-(3H)-pyrimidinone 5'-phosphate + Formate + 2 H+ + Diphosphate in the default. GTP cyclohydrolase II (25drapp) (EC 3.5.4.25), encoded by I6I11_02155. Rhea 23704, 23705; KEGG R00425; MetaNetX MNXR100455.
- Folate + 2 H+ + 2 NADH → 2 NAD+ + 5,6,7,8-Tetrahydrofolate in the default. 5,6,7,8-Tetrahydrofolate:NAD+ oxidoreductase (EC 1.5.1.3), no gene assigned. KEGG R00937; MetaNetX MNXR104809.

Genes: I6I11_06665, I6I11_03040, I6I11_00670, I6I11_05845, I6I11_07005, I6I11_07010, I6I11_01020, I6I11_02615, I6I11_08125, I6I11_01165, I6I11_04985, I6I11_02155, I6I11_07000